Pathway figure: Synthesis-enabled functional group deletions to probe predicted intermolecular interactions involving the C41 carboxylic acid and/or the C19 mycosamine appendages of AmB
Paper: Synthesis-enabled functional group deletions reveal key underpinnings of amphotericin B ion channel and antifungal activities. Daniel S. Palacios, et al. Proc Natl Acad Sci U S A. 2011 Apr 26;108(17):6733-6738. PMC3084054, F1
Text mining of the figure suggests these Homo sapiens genes: TES, LBH, NAT2

Caption: Synthesis-enabled functional group deletions to probe predicted intermolecular interactions involving the C41 carboxylic acid and/or the C19 mycosamine appendages of AmB. (A) An efficient and flexible degradative synthesis pathway that transforms the natural product AmB into three functional group-deficient derivatives: MeAmB, AmdeB, and MeAmdeB (). See SI Appendix (Schemes S1–S4) for detailed synthesis schemes and a glossary of all reagent abbreviations. (B) Bird’s eye view of the leading barrel-stave model of the AmB ion channel. Polar interactions between (C) neighboring molecules of AmB, (D) AmB and a phospholipid, and/or (E) AmB and ergosterol are predicted to be critical for AmB function.
